A KEGG ortholog group

[Reactions catalysed]
  ATP + Adenylyl sulfate <=> ADP + 3'-Phosphoadenylyl sulfate (R00509)
  ATP + Sulfate <=> Diphosphate + Adenylyl sulfate (R00529)
  ATP + Adenylyl selenate <=> ADP + 3'-Phosphoadenylyl selenate (R04928)
  ATP + Selenate <=> Diphosphate + Adenylyl selenate (R04929)

[Pathways]
  Purine metabolism (map00230)
  Monobactam biosynthesis (map00261)
  Selenocompound metabolism (map00450)
  Sulfur metabolism (map00920)
  Metabolic pathways (map01100)
  Biosynthesis of secondary metabolites (map01110)
  Microbial metabolism in diverse environments (map01120)
  Sulfur cycle (map01320)

[Modules]
  Assimilatory sulfate reduction, plants, sulfate => H2S (M00987)

[Diseases]
  Brachyolmia (H00522)
  SEMD, Pakistani type (H00761)

[Functional classification]
  Enzymes > 2. Transferases > 2.7  Transferring phosphorus-containing groups > 2.7.1  Phosphotransferases with an alcohol group as acceptor > 2.7.1.25  adenylyl-sulfate kinase
  Enzymes > 2. Transferases > 2.7  Transferring phosphorus-containing groups > 2.7.7  Nucleotidyltransferases > 2.7.7.4  sulfate adenylyltransferase

This ortholog is 3'-phosphoadenosine 5'-phosphosulfate synthase.
KEGG ortholog K13811
Symbol: PAPSS
EC: 2.7.7.4, 2.7.1.25

[Genes in model organisms]
  Homo sapiens (human): PAPSS2, PAPSS1
  Mus musculus (house mouse): Papss1, Papss2
  Drosophila melanogaster (fruit fly): Papss
  Caenorhabditis elegans (nematode): pps-1
  Arabidopsis thaliana (thale cress): APS2, APS1, APS3, APS4
  Rattus norvegicus (rat): Papss2, Papss1
  Danio rerio (zebrafish): papss1, papss2a, papss2b
  Oryza sativa japonica (Japanese rice): 4334073, 4334932

[Cross-references]
  GO: 0004781 0004020

[References]
  Venkatachalam KV et al. Molecular cloning, expression, and characterization of human bifunctional 3'-phosphoadenosine 5'-phosphosulfate synthase and its functional domains. J Biol Chem 273:19311-20 (1998) PMID:9668121
